A drug

## Properties
* Source: Brassica napus, Brassica campestris

## Efficacy
* Pharmaceutic aid (emulsifying)

Name of this drug: Rapeseed oil, fully hydrogenated (NF)
KEGG drug D09373

## Classification
* Crude drugs > Dicot plants: rosids > Brassicaceae (mustard family)

## Comment
* Brassicaceae (mustard family) Brassica napus, Brassica campestris seed oil hydrogenated

## Cross-references
* PubChem: 96026053
